Ornithine carbamoyltransferase (gene ARGF, UniProt Q4L9V8, HMDBP12462); also called OTCase

Organism: Staphylococcus haemolyticus JCSC1435
EC: 2.1.3.3
Specific function: Reversibly catalyzes the transfer of the carbamoyl group from carbamoyl phosphate (CP) to the N(epsilon) atom of ornithine (ORN) to produce L-citrulline.
Domains: OTCace (PF00185), OTCace_N (PF02729)

Pathways:
Arginine biosynthesis (map00220); Biosynthesis of amino acids (map01230); Biosynthesis of secondary metabolites (map01110); L-arginine biosynthesis

Associated metabolites:
Carbamoyl

Gene Ontology:
Biological process: arginine biosynthetic process
Cellular component: cytoplasm
Molecular function: amino acid binding; ornithine carbamoyltransferase activity

References:
PMID 16237012